Pyrimidine Ribonucleotide De Novo Biosynthesis

ModelSEED biochemistry holds 18 reactions in this class.

Broader classes: Pyrimidine Nucleotide De Novo Biosynthesis; Pyrimidine Nucleotide Biosynthesis; Nucleoside and Nucleotide Biosynthesis

Narrower classes: UMP Biosynthesis

Pathways whose reactions all fall in this class (5):
- superpathway of pyrimidine ribonucleotides de novo biosynthesis (15 reactions)
- UMP biosynthesis I (12 reactions)
- UMP biosynthesis II (8 reactions)
- UMP biosynthesis III (7 reactions)
- UTP and CTP de novo biosynthesis (3 reactions)